A biochemical reaction

[Equation]
ITP + D-Tagatose 6-phosphate <=> IDP + D-Tagatose 1,6-bisphosphate

[Compounds]
- ITP (C00081, C10H15N4O14P3)
- IDP (C00104, C10H14N4O11P2)
- D-Tagatose 6-phosphate (C01097, C6H13O9P)
- D-Tagatose 1,6-bisphosphate (C03785, C6H14O12P2)

[Substrate-product pairs]
- ITP / IDP (RC00002)
- D-Tagatose 6-phosphate / D-Tagatose 1,6-bisphosphate (RC00017)

[Pathways]
- Galactose metabolism (map00052)
- Metabolic pathways (map01100)

The reaction described above: ITP:D-tagatose 6-phosphate 1-phosphotransferase
KEGG reaction R03239

[Enzymes]
- 6-phosphofructokinase (EC 2.7.1.11)

[Orthologs]
- 6-phosphofructokinase 1 (pfkA, PFK, K00850): human PFKL, PFKM, PFKP; budding yeast PFK1, PFK2; Arabidopsis PFK5, PFK3, PFK1, PFK6, PFK2, PFK7, PFK4; E. coli pfkA
- 6-phosphofructokinase 2 (pfkB, K16370): E. coli pfkB
